MNXR169447: reaction in the MetaNetX namespace

Reaction: N-(15S)-hydroperoxy-(5Z,8Z,11Z,13E)-eicosatetraenoyl-taurine (MNXM163451) = N-(5Z,8Z,11Z,14Z)-eicosatetraenoyl-taurine (MNXM63650) + O2 (MNXM735438)
Mass and charge balanced.
Compounds:
- N-(15S)-hydroperoxy-(5Z,8Z,11Z,13E)-eicosatetraenoyl-taurine (MNXM163451; chebi:132062), C22H36NO6S, charge -1, SMILES CCCCC[C@@H](/C=C/C=C\C/C=C\C/C=C\CCCC(=O)NCCS(=O)(=O)[O-])OO
- N-(5Z,8Z,11Z,14Z)-eicosatetraenoyl-taurine (MNXM63650; chebi:132060), C22H36NO4S, charge -1, SMILES CCCCC/C=C\C/C=C\C/C=C\C/C=C\CCCC(=O)NCCS(=O)(=O)[O-]
- O2 (MNXM735438; chebi:15379), O2, charge 0, SMILES O=O

The same reaction in each source database:
- Rhea 50156: N-(5Z,8Z,11Z,14Z)-eicosatetraenoyl-taurine + O2 = N-(15S)-hydroperoxy-(5Z,8Z,11Z,13E)-eicosatetraenoyl-taurine
